EC 3.4.22.63: caspase-10

Other names: apoptotic protease Mch-4; CASP-10; FAS-associated death domain protein interleukin-1beta-converting enzyme 2; FLICE2; ICE-like apoptotic protease 4; Mch4
Class: Hydrolases (EC 3.-.-.-) > Acting on peptide bonds (peptidases) (EC 3.4.-.-) > Cysteine endopeptidases (EC 3.4.22.-)
Reaction catalysed:
- Strict requirement for Asp at position P1 and has a preferred cleavage sequence of Leu-Gln-Thr-Asp-|-Gly
Comments:
- Caspase-10 is an initiator caspase, as are caspase-2 (EC 3.4.22.55), caspase-8 (EC 3.4.22.61) and caspase-9 (EC 3.4.22.62).
- Like caspase-8, it contains two tandem death effector domains (DEDs) in its N-terminal prodomain, which play a role in procaspase activation.
- Has many overlapping substrates in common with caspase-8, such as RIP (the cleavage of which impairs NF-kappaB survival signaling and starts the cell-death process) and PAK2 (associated with some of the morphological features of apoptosis, such as cell rounding and apoptotic body formation).
- Bid, a Bcl2 protein, can be cleaved by caspase-3 (EC 3.4.22.56), caspase-8 and caspase-10 at Lys-Gln-Thr-Asp-|- to yield the pro-apoptotic p15 fragment.
- The p15 fragment is N-myristoylated and enhances cytochrome c release from mitochondria (which initiatiates the intrinsic apoptosis pathway).
- Bid can be further cleaved by caspase-10 and granzyme B but not by caspase-3 and caspase-8 at Ile-Glu-Thr-Asp-|- to yield a p13 fragment that is not N-myristoylated.
- Belongs to peptidase family C14.

Swiss-Prot proteins (1 in 1 organisms):
- Homo sapiens (Human): CASP10 (Q92851)
